pterostilbene
organism not stated, Comparative Toxicogenomics Database, MeSH C107773

Pterostilbene affects the activity of protein:
- EGF (PMID 21942447)

Pterostilbene results in increased degradation of protein:
- NFKBIA (PMID 22842666)

Pterostilbene results in decreased susceptibility to protein alternative form:
- NRG1 (PMID 19617202)

Pterostilbene binds to protein:
- PDE4D (PMID 23871879)

Interactions in context:
- pterostilbene inhibits the reaction [EGF protein results in increased expression of MED28 protein] (PMID 21942447)
- pterostilbene inhibits the reaction [NRG1 protein alternative form results in increased expression of MMP9 mRNA] (PMID 19617202)
- pterostilbene inhibits the reaction [NRG1 protein alternative form results in increased expression of MMP9 protein] (PMID 19617202)
- pterostilbene inhibits the reaction [Tetradecanoylphorbol Acetate results in increased phosphorylation of NFKBIA protein] (PMID 22842666)
- pterostilbene inhibits the reaction [Tetradecanoylphorbol Acetate results in increased phosphorylation of RELA protein] (PMID 22842666)
